ModelSEED model template for Gram-negative bacteria, version 7. Each reaction is followed by the functional roles that bring it into a model.

NADH + O2 + H+ + 4-Chlorobiphenyl => NAD + cis-2,3-Dihydro-2,3-dihydroxy-4'-chlorobiphenyl (rxn03573; conditional)
NAD + cis-2,3-Dihydro-2,3-dihydroxy-4'-chlorobiphenyl <=> NADH + H+ + 2,3-Dihydroxy-4'-chlorobiphenyl (rxn03556; conditional)
O2 + 2,3-Dihydroxy-4'-chlorobiphenyl => H+ + 2-Hydroxy-6-oxo-6-(4'-chlorophenyl)-hexa-2,4-dienoate (rxn03559; conditional)
H2O + 2-Hydroxy-6-oxo-6-(4'-chlorophenyl)-hexa-2,4-dienoate <=> H+ + Oxopent-4-enoate + 4-Chlorobenzoate (rxn03660; conditional)
NADPH + O2 + H+ + 4-Chlorobiphenyl => NADP + cis-2,3-Dihydro-2,3-dihydroxy-4'-chlorobiphenyl (rxn03574; conditional)
NADH + O2 + H+ + Biphenyl => NAD + cis-2,3-Dihydro-2,3-dihydroxybiphenyl (rxn03575; conditional)
NAD + cis-2,3-Dihydro-2,3-dihydroxybiphenyl <=> NADH + H+ + 3-Phenylcatechol (rxn03554; conditional)
O2 + 3-Phenylcatechol => H+ + 2,6-Dioxo-6-phenylhexa-3-enoate (rxn02478; conditional)
H2O + 2,6-Dioxo-6-phenylhexa-3-enoate <=> H+ + Benzoate + Oxopent-4-enoate (rxn01898; conditional)
NADPH + O2 + H+ + Biphenyl => NADP + cis-2,3-Dihydro-2,3-dihydroxybiphenyl (rxn03576; conditional)
NADH + O2 + H+ + Carbazole => NAD + 2'-Aminobiphenyl-2,3-diol (rxn03714; conditional)
O2 + 2'-Aminobiphenyl-2,3-diol => H+ + 2-Hydroxy-6-oxo-(2'-aminophenyl)-hexa-2,4-dienoate (rxn03715; gapfilling)
H2O + 2-Hydroxy-6-oxo-(2'-aminophenyl)-hexa-2,4-dienoate <=> H+ + Anthranilate + Oxopent-4-enoate (rxn03666; conditional)
NADH + O2 + H+ + Dibenzofuran => NAD + 2,2',3-Trihydroxybiphenyl (rxn03734; conditional)
O2 + 2,2',3-Trihydroxybiphenyl => H+ + 2-Hydroxy-6-oxo-6-(2-hydroxyphenyl)-hexa-2,4-dienoate (rxn03711; gapfilling)
H2O + 2-Hydroxy-6-oxo-6-(2-hydroxyphenyl)-hexa-2,4-dienoate <=> H+ + Oxopent-4-enoate + SALC (rxn03661; conditional)
NADH + O2 + Dibenzo-p-dioxin => NAD + 2,2',3-Trihydroxydiphenylether (rxn03739; conditional)
O2 + 2,2',3-Trihydroxydiphenylether => 2-Hydroxy-6-oxo-6-(2-hydroxyphenoxy)-hexa-2,4-dienoate (rxn03713; gapfilling)
H2O + 2-Hydroxy-6-oxo-6-(2-hydroxyphenoxy)-hexa-2,4-dienoate <=> H+ + Catechol + 2-Hydroxymuconate (rxn03662; conditional)

These steps belong to the pathway Dioxin degradation.